Pathway figure: The polyamine metabolic pathway
Paper: Polyamine catabolism and disease. Robert A. CASERO, et al. Biochem J. ;421(3):323-338. PMC2756025, F1
Possible Mus musculus genes, matched automatically to the figure's text: Ado, Smo, Hc

Caption: The polyamine metabolic pathway. ODC, ornithine decarboxylase; AdoMet, S-adenosylmethionine; AdoMetDC, S-adenosylmethionine decarboxylase, this enzyme provides the aminopropyl group for the synthesis of spermidine and spermine from putrescine and spermidine, respectively; MTA, methylthioadeonsine; SMO, spermine oxidase is an inducible enzyme that produces the reactive oxygen species, H2O2 and the aldehyde, 3-aminopropanal; SSAT, spermidine/spermine N1-acetyltransferase produces the acetylated polyamines that can be oxidized by APAO or excreted from the cell; APAO, N1-acetylpolyamine oxidase is a peroxisomal enzyme that oxidizes N1-acetylated polyamines producing 3-acetoaminopropanal and H2O2; DFMO, 2-difluoromethylornithine (an inhibitor of ODC); MDL 72527, N1,N4-bis(buta-2,3-dienyl)butanediamine (an inhibitor of both APAO and SMO).
